MNXR177847: cerotoyl-[acyl-carrier protein] reductase

Reaction: Cerotoyl-ACPs (MNXM10911) + CoA (MNXM727276) = hexacosanoyl-CoA (MNXM1103880) + ACP (MNXM740696)
Not balanced or not checked.
EC numbers: 2.3.1.-

The same reaction in each source database:
- ModelSEED rxn26676 (cerotoyl-[acyl-carrier protein] reductase; RXN1G-536.c): CoA + Cerotoyl-ACPs = ACP + cerotoyl-CoA
